# STX4
Organism: Homo sapiens
Protein name: Syntaxin-4

Ligands in cell-cell communication lists:
1. TXLNA (Alpha-taxilin): listed by Cellinker (via LIANA), ICELLNET (via LIANA), ICELLNET v2, LIANA consensus; Cytokine; PMID 12558796